N6AMT1 (Homo sapiens): relations recorded in HumanCyc
The pairs below are inferred automatically from reactions and complexes. Any citations are for those, not for the pair itself.

N6AMT1 catalyses a step that follows the step catalysed by MAT1A [PMID 9175157, 10514445, 10644686, 12163696, 18539146, 21193388]; MAT2A [PMID 9175157, 10514445, 10644686, 12163696, 18539146, 21193388]; MAT2B [PMID 9175157, 10514445, 10644686, 12163696, 18539146, 21193388].
N6AMT1 catalyses a step that precedes the step catalysed by AHCY [PMID 9586999, 12590576, 15024124, 18539146, 18769049, 21193388]; AHCYL1 [PMID 21193388]; AHCYL2 [PMID 21193388]; ALOX15 [PMID 8376607, 21193388]; CHAC1 [PMID 21193388, 27913623]; CHAC2 [PMID 21193388, 27913623]; GGT3P [PMID 21193388]; GGT5 [PMID 1676842, 21193388]; GGT6 [PMID 18357469, 21193388]; GGT7 [PMID 18357469, 21193388]; GLO1 [PMID 21193388]; GLRX [PMID 2394726, 21193388]; GPX1 [PMID 5549561, 6816802, 8204670, 21193388]; GPX2 [PMID 8428933, 21193388]; GPX3 [PMID 3619451, 3668526, 21193388]; GPX4 [PMID 7476373, 21193388, 34029049]; GPX5 [PMID 21193388]; GPX6 [PMID 21193388]; GPX7 [PMID 21193388, 22157330]; GPX8 [PMID 21193388]; GSTA1 [PMID 8431482, 21193388]; GSTA2 [PMID 8431482, 21193388]; GSTA3 [PMID 21193388]; GSTA4 [PMID 21193388]; GSTA5 [PMID 21193388].
N6AMT1 catalyses a step that precedes the step catalysed by GSTK1 [PMID 21193388]; GSTM1 [PMID 21193388]; GSTM2 [PMID 21193388]; GSTM3 [PMID 21193388]; GSTM4 [PMID 21193388, 31589826]; GSTM5 [PMID 21193388]; GSTO1 [PMID 10783391, 12928150, 15929903, 16930657, 21193388, 23665909]; GSTO2 [PMID 21193388]; GSTP1 [PMID 21193388]; GSTT1 [PMID 17431481, 21193388, 23665909]; GSTT2 [PMID 21193388]; GSTZ1 [PMID 12852784, 21193388]; LTC4S [PMID 1454853, 21193388]; MGST1 [PMID 21193388]; MGST2 [PMID 21193388]; MGST3 [PMID 21193388]; SQOR [PMID 21193388, 22852582].